AGPAT3: innate immunity interactions
Curated in InnateDB. Organism: Homo sapiens.

- APP interacts with AGPAT3 (physical association). protein array, PMID 21832049